# Vinorelbine
KEGG drug group DG00692

## Class
* Antineoplastic
* DG01965  Vinca alkaloid antineoplastic
* Metabolizing enzyme substrate
* DG01633  CYP3A/CYP3A4 substrate
* DG02913  CYP3A4 substrate

## Members
* D08680  Vinorelbine (INN)
* D01935  Vinorelbine tartrate (USP); Vinorelbine ditartrate (JAN)  <JP/US>

## Comment
* ATC code: L01CA04
